Reactions and enzymes of one metabolic pathway
1. prephenate + NAD+ = 4-hydroxyphenylpyruvate + CO2 + NADH + H+
   enzyme: prephenate dehydrogenase (EC 1.3.1.12) [Escherichia coli K-12 tyrA; Bacillus subtilis subsp. subtilis str. 168 tyrA]; prephenate dehydrogenase (NADP+) (EC 1.3.1.13) [Saccharomyces cerevisiae S288C TYR1]; arogenate dehydrogenase [NAD(P)+] (EC 1.3.1.79)
   note: natural substrates
   ids: KEGG R01728; MetaCyc PREPHENATEDEHYDROG-RXN; SABIO-RK 1839; BRENDA BR36797
2. L-tyrosine + 2-oxoglutarate = 4-hydroxyphenylpyruvate + L-glutamate
   enzyme: aspartate transaminase (EC 2.6.1.1) [Homo sapiens GOT1L1, GOT1, GOT2; Mus musculus Got1l1, Got1, Got2; Saccharomyces cerevisiae S288C AAT2, AAT1; Escherichia coli K-12 aspC; Arabidopsis thaliana ASP1, ASP2, ASP3, ASP4, ASP5, PAT; Bacillus subtilis subsp. subtilis str. 168 aspB, yhdR]; alanine transaminase (EC 2.6.1.2) [Homo sapiens GPT, GPT2; Mus musculus Gpt, Gpt2; Saccharomyces cerevisiae S288C ALT1; Escherichia coli K-12 alaA, alaC; Arabidopsis thaliana ALAAT1, ALAAT2, GGAT1, GGAT2]; diiodotyrosine transaminase (EC 2.6.1.24); tryptophan transaminase (EC 2.6.1.27) [Arabidopsis thaliana ISS1, TAA1, TAR1, TAR2]; 2-aminoadipate transaminase (EC 2.6.1.39) [Homo sapiens AADAT; Mus musculus Aadat; Saccharomyces cerevisiae S288C ARO8]; branched-chain-amino-acid transaminase (EC 2.6.1.42) [Homo sapiens BCAT1, BCAT2; Mus musculus Bcat1, Bcat2; Saccharomyces cerevisiae S288C BAT1, BAT2; Escherichia coli K-12 ilvE; Arabidopsis thaliana BCAT1, BCAT2, BCAT3, BCAT5, BCAT6; Bacillus subtilis subsp. subtilis str. 168 ilvE, ilvK]; dihydroxyphenylalanine transaminase (EC 2.6.1.49); tyrosine transaminase (EC 2.6.1.5) [Homo sapiens TAT; Mus musculus Tat; Arabidopsis thaliana ISS1, TAT]; aromatic-amino-acid transaminase (EC 2.6.1.57) [Saccharomyces cerevisiae S288C ARO8, ARO9; Escherichia coli K-12 tyrB]; kynurenine-oxoglutarate transaminase (EC 2.6.1.7) [Homo sapiens AADAT, GOT2, KYAT1, KYAT3; Mus musculus Aadat, Got2, Kyat1, Kyat3; Saccharomyces cerevisiae S288C ARO9, BNA3]; glutamate-prephenate aminotransferase (EC 2.6.1.79) [Arabidopsis thaliana PAT]; histidinol-phosphate transaminase (EC 2.6.1.9) [Saccharomyces cerevisiae S288C HIS5; Escherichia coli K-12 hisC; Arabidopsis thaliana HISN6A, HISN6B; Bacillus subtilis subsp. subtilis str. 168 hisC]
   note: natural substrates
   ids: KEGG R00734; MetaCyc TYROSINE-AMINOTRANSFERASE-RXN; SABIO-RK 1097; BRENDA BR47696
3. L-Tyrosine + Peptidyl-carrier protein + ATP <=> L-Tyrosyl-[pcp] + AMP + Diphosphate
   enzyme: no enzyme assigned
   note: peptide synthetase, NovH CloH CouH   Peptidyl-carrier protein is pcp domain of the enzyme itself [KO:K12701].; natural substrates, protein
   ids: KEGG R06751
4. S-adenosyl-L-methionine + demethyldecarbamoylnovobiocin = S-adenosyl-L-homocysteine + decarbamoylnovobiocin
   enzyme: demethyldecarbamoylnovobiocin O-methyltransferase (EC 2.1.1.285)
   note: natural substrates
   ids: KEGG R06771; MetaCyc RXN-14545; BRENDA BR50631
5. Novclobiocin 105 + S-Adenosyl-L-methionine <=> Novclobiocin 104 + S-Adenosyl-L-homocysteine
   enzyme: no enzyme assigned; demethyldecarbamoylnovobiocin O-methyltransferase (EC 2.1.1.285)
   note: O-methyltransferase, CloP; natural substrates
   ids: KEGG R06774; MetaCyc RXN-23165
6. Coumermic acid + 2 dTDP-5-dimethyl-L-lyxose + 2 S-Adenosyl-L-methionine <=> Coumermycin D + 2 dTDP + 2 S-Adenosyl-L-homocysteine
   enzyme: no enzyme assigned
   note: glycosyl transferase, CouM   O-methyltransferase, CouP   two-step reaction; natural substrates
   ids: KEGG R06767
7. 5-[[(4,7-Dihydroxy-2-oxo-2H-1-benzopyran-3-yl)amino]carbonyl]-4-methyl-1H-pyrrole-3-carboxylate + 3-Amino-4,7-dihydroxycoumarin + ATP + 2 S-Adenosyl-L-methionine <=> Coumermic acid + AMP + Diphosphate + 2 S-Adenosyl-L-homocysteine
   enzyme: no enzyme assigned
   note: multi-step reaction   ligase, CouL   methyltransferase, CouO; natural substrates, multi-step reaction
   ids: KEGG R06778
8. carbamoyl phosphate + decarbamoylnovobiocin = phosphate + novobiocin
   enzyme: decarbamoylnovobiocin carbamoyltransferase (EC 2.1.3.12)
   note: natural substrates
   ids: KEGG R06772; MetaCyc RXN-14546; BRENDA BR50638
9. dTDP-4-O-demethyl-beta-L-noviose + novobiocic acid = dTDP + demethyldecarbamoyl novobiocin
   enzyme: L-demethylnoviosyl transferase (EC 2.4.1.302)
   note: natural substrates
   ids: KEGG R06770; MetaCyc RXN-14544; SABIO-RK 6531; BRENDA BR50651,BS421963
10. dimethylallyl diphosphate + 4-hydroxyphenylpyruvate = diphosphate + 3-dimethylallyl-4-hydroxyphenylpyruvate
   enzyme: 4-hydroxyphenylpyruvate 3-dimethylallyltransferase (EC 2.5.1.111)
   note: prenyltransferase, NovQ CloQ; natural substrates
   ids: KEGG R06757; MetaCyc RXN-14631; BRENDA BR50671
11. L-prolyl-[peptidyl-carrier protein] + 2 electron-transfer flavoprotein = 1H-pyrrole-2-carbonyl-[peptidyl-carrier protein] + 2 reduced electron-transfer flavoprotein
   enzyme: L-prolyl-[peptidyl-carrier protein] dehydrogenase (EC 1.3.8.14)
   note: natural substrates, protein
   ids: KEGG R06747; BRENDA BR52237
12. Chlorobiocic acid + dTDP-5-dimethyl-L-lyxose <=> Novclobiocin 105 + dTDP
   enzyme: no enzyme assigned; L-demethylnoviosyl transferase (EC 2.4.1.302)
   note: glycosyl transferase, CloM; natural substrates
   ids: KEGG R06773; MetaCyc RXN-23164
13. L-Proline + Peptidyl-carrier protein + ATP <=> L-Prolyl-[pcp] + AMP + Diphosphate
   enzyme: L-proline-[L-prolyl-carrier protein] ligase (EC 6.2.1.53)
   note: two-step reaction (see R12056+R12057); natural substrates, protein
   ids: KEGG R06746
14. L-Tyrosyl-[pcp] + Oxygen <=> beta-Hydroxy-L-tyrosyl-[pcp] + H2O
   enzyme: no enzyme assigned
   note: monooxygenase, NovI CloI CouI; natural substrates
   ids: KEGG R06752
15. 3-Methylpyrrole-2,4-dicarboxylic acid + 3-Amino-4,7-dihydroxycoumarin + ATP <=> 5-[[(4,7-Dihydroxy-2-oxo-2H-1-benzopyran-3-yl)amino]carbonyl]-4-methyl-1H-pyrrole-3-carboxylate + AMP + Diphosphate
   enzyme: no enzyme assigned
   note: ligase, CouL; natural substrates
   ids: KEGG R06777
16. Novclobiocin 104 + Pyrrole-2-carbonyl-[pcp] <=> Clorobiocin
   enzyme: no enzyme assigned
   note: methyltransferase, CloN6   acyl transferase, CloN7   incomplete reaction; natural substrates
   ids: KEGG R06775
17. Coumermycin D + 2 Pyrrole-2-carbonyl-[pcp] <=> Coumermycin A1
   enzyme: no enzyme assigned
   note: methyltransferase, CouN6   acyl transferase, CouN7   incomplete reaction; natural substrates
   ids: KEGG R06768
18. 3-dimethylallyl-4-hydroxyphenylpyruvate + O2 = 3-dimethylallyl-4-hydroxymandelate + CO2
   enzyme: 4-hydroxy-3-prenylphenylpyruvate oxygenase (EC 1.13.11.83)
   note: natural substrates
   ids: KEGG R06758; MetaCyc RXN-14671; BRENDA BR52134
19. 3-Dimethylallyl-4-hydroxyphenylpyruvate <=> 3-Dimethylallyl-4-hydroxybenzaldehyde
   enzyme: no enzyme assigned
   note: unclear reaction; natural substrates
   ids: KEGG R06762
20. beta-Hydroxy-L-tyrosyl-[pcp] <=> beta-Keto-L-tyrosyl-[pcp]
   enzyme: no enzyme assigned
   note: 3-ketoacyl reductase, NovJ CloJ CouJ   reductase, NovK CloK CouK; natural substrates
   ids: KEGG R06753
21. beta-Hydroxy-L-tyrosyl-[pcp] <=> 3-Dimethylallyl-beta-hydroxy-L-tyrosyl-[pcp]
   enzyme: no enzyme assigned
   note: prenylation; natural substrates
   ids: KEGG R06760
22. 3-dimethylallyl-4-hydroxymandelate + O2 = 3-dimethylallyl-4-hydroxybenzoate + CO2 + H2O
   enzyme: 4-hydroxy-3-prenylbenzoate synthase (EC 1.13.12.23)
   note: natural substrates
   ids: KEGG R06759; MetaCyc RXN-14670; BRENDA BR52137
23. 3-Dimethylallyl-4-hydroxybenzaldehyde <=> 3-Dimethylallyl-4-hydroxybenzoate
   enzyme: no enzyme assigned
   note: unclear reaction; natural substrates
   ids: KEGG R06763
24. beta-Keto-L-tyrosyl-[pcp] <=> 2-Hydroxy-beta-keto-L-tyrosyl-[pcp]
   enzyme: no enzyme assigned
   note: 2-hydroxylation; natural substrates
   ids: KEGG R06764
25. 3-Dimethylallyl-beta-hydroxy-L-tyrosyl-[pcp] <=> 3-Dimethylallyl-4-hydroxybenzaldehyde
   enzyme: no enzyme assigned
   note: unclear reaction; natural substrates
   ids: KEGG R06761
26. 3-Amino-4,7-dihydroxy-8-chlorocoumarin + 3-Dimethylallyl-4-hydroxybenzoate <=> Chlorobiocic acid
   enzyme: no enzyme assigned
   note: ligase, CloL; natural substrates
   ids: KEGG R06776
27. 2-Hydroxy-beta-keto-L-tyrosyl-[pcp] <=> 3-Amino-4,7-dihydroxycoumarin
   enzyme: no enzyme assigned
   note: lactonization; natural substrates
   ids: KEGG R06765
28. 3-Amino-4,7-dihydroxycoumarin <=> 3-Amino-4,7-dihydroxy-8-chlorocoumarin
   enzyme: no enzyme assigned
   note: non-heam halogenase, Clohal; natural substrates
   ids: KEGG R06766
29. Pyrrole-2-carbonyl-[pcp] + Peptidyl-carrier protein <=> Pyrrole-2-carbonyl-[pcp] + Peptidyl-carrier protein
   enzyme: no enzyme assigned
   note: acyltransferase, CloN2 CouN2   transferring pyrrole-2-carbonyl group from CloN5 [KO:K12720] to CloN1 [KO:K17626]; natural substrates, protein
   ids: KEGG R06748
Gene names in square brackets are Swiss-Prot proteins with that EC number.

Pathway: Novobiocin biosynthesis (KEGG pathway; reactions matched in BKMS-react)